# MtaR regulon

Organism: Streptococcus pneumoniae TIGR4
Source: RegPrecise 3
Regulator type: Transcription factor
Regulation mode: repressor
Size: 15 genes in 7 operons
Method: comparative genomics reconstruction; positions are relative to the first gene's start codon

Regulated operons:
- metB-csd. Site: TATAGTTTGAAACTATA at -93 (score 6.2). Genes: metB (SP_1525): Cystathionine gamma-synthase (EC 2.5.1.48); csd (SP_1524): Cysteine desulfurase (EC 2.8.1.7).
- metQ-hmrB-metN-metP. Site: TATAGTTTTAAACTATA at -99 (score 6.5). Genes: metQ (SP_0149): Methionine ABC transporter, substrate-binding protein; hmrB (SP_0150): N-acyl-L-amino acid amidohydrolase (EC 3.5.1.14); metN (SP_0151): Methionine ABC transporter, ATP-binding protein; metP (SP_0152): Methionine ABC transporter, permease protein.
- metA. Site: TATAATTGAAAACTATA at -109 (score 5.4). Genes: metA (SP_1576): Homoserine O-succinyltransferase (EC 2.3.1.46).
- COG1912-mtsA-mtsB-mtsC. Site: TATAAGGTAAAACTATA at -64 (score 4.6). Genes: COG1912 (SP_0481): Conserved hypothetical protein; mtsA (SP_0482): Substrate-specific component MtsA of methionine-regulated ECF transporter; mtsB (SP_0483): Duplicated ATPase component MtsB of energizing module of methionine-regulated ECF transporter; mtsC (SP_0484): Transmembrane component MtsC of energizing module of methionine-regulated ECF transporter.
- fhs. Site: TATAGTTTCAAACTATA at -156 (score 6.4). Genes: fhs (SP_1229): Formate--tetrahydrofolate ligase (EC 6.3.4.3).
- folD. Site: TATAGTTTAAAGCTATA at -98 (score 6.3). Genes: folD (SP_0825): Methylenetetrahydrofolate dehydrogenase (NADP+) (EC 1.5.1.5) / Methenyltetrahydrofolate cyclohydrolase (EC 3.5.4.9).
- metE-metF. Site: TATAGTTTCAAACTATA at -99 (score 6.4). Genes: metE (SP_0585): 5-methyltetrahydropteroyltriglutamate--homocysteine methyltransferase (EC 2.1.1.14); metF (SP_0586): 5,10-methylenetetrahydrofolate reductase (EC 1.5.1.20).

Biological process: Methionine metabolism
Effector: Homocysteine
Regulator family: LysR
Regulator locus tag: SP_0676
Regulog: MtaR - Streptococcaceae
